propionaldehyde
Rattus norvegicus, Comparative Toxicogenomics Database, MeSH C005556

Interactions in context:
- ALDH1A1 protein results in increased oxidation of propionaldehyde (PMID 10998257)
- ALDH1A7 protein results in increased oxidation of propionaldehyde (PMID 10998257)
